YOR022C, putative carboxylic ester hydrolase (Saccharomyces cerevisiae S288c)
============================================================

Lipid-related gene in the LIPID MAPS Proteome Database (LMP007322). Gene ID 854187. UniProt Q12204.

Synonyms: -
EC Number: 3.1.1.-
Function: Probable phospholipase that hydrolyzes phosphatidic acid
Function: Probable phospholipase that hydrolyzes phosphatidic acid. {ECO:0000250}.
Similarity: Belongs to the PA-PLA1 family
Similarity: Belongs to the PA-PLA1 family. {ECO:0000305}.
Similarity: Contains 1 DDHD domain. {ECO:0000255 PROSITE- ProRule:PRU00378}.
Subcellular Location: Mitochondrion .
Subcellular Location: Mitochondrion {ECO:0000269 PubMed:14562095}.
GO function: metal ion binding (IEA); phospholipase activity (ISS)
GO process: lipid catabolic process (IEA)
GO component: mitochondrion (IEA)
Domains: Alpha/Beta hydrolase fold; DDHD